SHLD1: pathway-derived functional interactions
Reactome functional interaction network. Organism: Homo sapiens.

- SHLD1 is acted on by [expression control] YY1.